7-cyano-7-deazaguanine biosynthesis in Halalkalibacterium halodurans (strain ATCC BAA-125 / DSM 18197 / FERM 7344 / JCM 9153 / C-125) (Bacillus halodurans)

Class: Purine metabolism

Member: 7-cyano-7-deazaguanine synthase, gene queC (BH2244), UniProt Q9KAP3, EC 6.3.4.20
  7-carboxy-7-carbaguanine + NH4(+) + 2 ATP => 7-cyano-7-carbaguanine + 2 AMP + 2 diphosphate + 2 H(+) [RHEA:27982]
  7-carboxy-7-carbaguanine + ATP + H(+) => 7-carboxyadenylyl-7-carbaguanine + diphosphate [RHEA:85175]
  7-carboxyadenylyl-7-carbaguanine + NH4(+) => 7-amido-7-carbaguanine + AMP + 2 H(+) [RHEA:85179]
  7-amido-7-carbaguanine + ATP => 7-iminomethyladenylyl-7-carbaguanine + diphosphate [RHEA:85183]
  7-iminomethyladenylyl-7-carbaguanine => 7-cyano-7-carbaguanine + AMP + H(+) [RHEA:85187]
  Cofactors: Zn(2+)
  Evidence for the pathway: by sequence model
